KMT2D: pathway-derived functional interactions
Reactome functional interaction network. Organism: Homo sapiens.

- KMT2D acts on [catalysis, same complex, same reaction, shared input] POLR2A, POLR2B, POLR2C, POLR2D, POLR2E, POLR2F, POLR2G, POLR2H, POLR2I, POLR2J, POLR2K, POLR2L.
- KMT2D acts on [catalysis, same complex, shared input] EP300, NCOA3, RARA, RARG, RXRA.
- KMT2D acts on [catalysis, shared input] AJUBA, EED, EZH2, HDAC3, NCOR1, RBBP4, RBBP7, SUZ12.
- KMT2D acts on and is inhibited (-) by [activation, inhibition, same complex, same reaction, shared input] EGR2.
- KMT2D acts on and is inhibited (-) by [activation, inhibition] HDAC1, HOXB3, PRMT6, SIN3A.
- KMT2D acts on and is inhibited (-) by [catalysis, inhibition, same complex, same reaction, shared input] H3-3A, H3C1, H3C15, H4C1.
- KMT2D is acted on by [activation] HOXA1.
- KMT2D is acted on by [expression control, same complex, shared input] CTCF.
- KMT2D is acted on by [expression control] BATF, SIX5, ZNF263.
- KMT2D is functionally linked, without direction, to [same complex, same reaction, shared input] ASH2L, DPY30, HOXB1, KDM6A, MEIS1, NCOA6, PAGR1, PAXIP1, PBX1, PKNOX1, RBBP5, WDR5.
- KMT2D is functionally linked, without direction, to [same complex, shared input] BCL9, BCL9L, CCNC, CDK8, CREBBP, CTNNB1, GATA1, JUN, KAT2B, LEF1, MAFB, MED1, MED10, MED12, MED13, MED14, MED16, MED17, MED20, MED23, MED24, MED27, MED30, MED31, MED4, MED6, MED7, MEN1, NCOA1, NCOA2, NCOA4, PAX6, PPARG, PPARGC1A, PPARGC1B, PRMT1, PYGO1, PYGO2, RARB, TCF7L2, YY1, ZFPM1.
- KMT2D is functionally linked, without direction, to [same reaction, shared input] KMT2C.
- KMT2D is functionally linked, without direction, to [same reaction] CNOT6, CNOT9, PIAS2, ZNF335.
- KMT2D is functionally linked, without direction, to [shared input] APC, BTRC, CTBP1, PCGF2.
- KMT2D is inhibited by (-) [inhibition, same complex, shared input] CBFB, RUNX1.